Relations of Homo sapiens KANSL1 in Comparative Toxicogenomics Database, through Pathway Commons
This database curates links between chemicals and genes. Its gene-to-gene pairs are inferred by rule, often only because both genes are linked to the same chemical, so the cited papers may not show a direct effect.

KANSL1 has its state changed by AQP7 [PMID 11972053, 32406909]; AQP9 [PMID 11972053, 19341753, 32406909]; AS3MT [PMID 28537708, 32406909]; CTSL [PMID 23968587, 32406909]; GSTO1 [PMID 16930657, 32406909]; PNP [PMID 12928150, 19248796, 32406909]; SLCO1B1 [PMID 16479312, 32406909].
KANSL1 is affected by 2,3,7,8-tetrachlorodibenzodioxine [PMID 17101203]; Arsenic [PMID 25304211]; FR900359 [PMID 37730182]; aflatoxin B1 [PMID 27153756]; aristolochic acid A [PMID 33212167]; arsenite(3-) [PMID 32406909]; cadmium atom [PMID 35301059]; caffeine [PMID 35688186]; doxorubicin [PMID 29803840]; paracetamol [PMID 21420995]; sunitinib [PMID 31533062]; trichostatin A [PMID 26272509, 28542535]; valproic acid [PMID 23179753, 25979313, 29154799].
KANSL1 is in a complex with G3BP1.